MNXR204325: reaction in the MetaNetX namespace

Reaction: Balsalazide [side 1] = Balsalazide [side 2]
Mass and charge balanced. Transport between compartments.

The same reaction in each source database:
- VMH BZDtex: Balsalazide [extracellular] => Balsalazide [periplasm]
